Organism: Clostridium perfringens (strain ATCC 13124 / DSM 756 / JCM 1290 / NCIMB 6125 / NCTC 8237 / Type A)

Sub-pathway: S-adenosyl-L-methionine from L-methionine
Step 1 of 1: S-adenosylmethionine synthase, gene metK (CPF_2435), UniProt Q0TND4, EC 2.5.1.6
  L-methionine + ATP + H2O = S-adenosyl-L-methionine + phosphate + diphosphate [RHEA:21080]
  Cofactors: Mg(2+), K(+)
  Location: Cytoplasm
  Function: Catalyzes the formation of S-adenosylmethionine (AdoMet) from methionine and ATP. The overall synthetic reaction is composed of two sequential steps, AdoMet formation and the subsequent tripolyphosphate hydrolysis which occurs prior to release of AdoMet from the enzyme.
  Evidence for the pathway: by sequence model

Pathway: S-adenosyl-L-methionine biosynthesis (amino-acid biosynthesis) in Clostridium perfringens (strain ATCC 13124 / DSM 756 / JCM 1290 / NCIMB 6125 / NCTC 8237 / Type A).
